MNXR186130: reaction in the MetaNetX namespace

Reaction: acetyl-CoA (MNXM1104266) + N-terminal L-methionyl-L-valine residue (MNXM163495) = CoA (MNXM727276)
Not balanced or not checked.

The same reaction in each source database:
- ModelSEED rxn45138: Acetyl-CoA + L-methionyl-L-valyl-Protein = CoA + H+
